orotate(out) + a carboxylate(in) = orotate(in) + a carboxylate(out)
Rhea reaction RHEA:73487

Participants:
- orotate (outside): CHEBI:30839; formula C5H3N2O4, charge -1; SMILES O=C([O-])c1cc(=O)[nH]c(=O)[nH]1
- a carboxylate [carboxylic acid anion] (inside): CHEBI:29067; formula CO2R, charge -1; SMILES [1*]C(=O)[O-]
- orotate (inside): CHEBI:30839; formula C5H3N2O4, charge -1; SMILES O=C([O-])c1cc(=O)[nH]c(=O)[nH]1
- a carboxylate [carboxylic acid anion] (outside): CHEBI:29067; formula CO2R, charge -1; SMILES [1*]C(=O)[O-]
Reaction SMILES (left to right): O=C1C=C(C(=O)[O-])NC(=O)N1.[1*]C(=O)[O-]>>O=C1C=C(C(=O)[O-])NC(=O)N1.[1*]C(=O)[O-]
Status: approved, transport across a membrane, chemically balanced.
General form of 2 reaction(s):
- orotate(out) + nicotinate(in) = orotate(in) + nicotinate(out) (RHEA:72039)
- orotate(out) + L-glutamate(in) = orotate(in) + L-glutamate(out) (RHEA:72043)

Enzymes curated in Swiss-Prot (2 proteins, 2 organisms):
- Homo sapiens (Human): SLC22A13, Solute carrier family 22 member 13 (Q9Y226; curator inference; PMID:35144162)
- Mus musculus (Mouse): Slc22a13, Solute carrier family 22 member 13 (Q6A4L0; curator inference; PMID:35144162)

Literature: PMID:35144162
